Organism: Homo sapiens

Ligands in cell-cell communication lists:
1. SLURP2 (Secreted Ly-6/uPAR domain-containing protein 2): listed by CellChatDB (via LIANA), CellChatDB v2, Cellinker (via LIANA), ConnectomeDB2025, LIANA consensus, NicheNet v2, OmniPath ligrecextra; SLURP signalling; secreted signaling; KEGG: hsa04080; PMID 27485575
2. SLURP1 (Secreted Ly-6/uPAR-related protein 1): listed by CellChatDB (via LIANA), CellChatDB v2, Cellinker (via LIANA), LIANA consensus, NicheNet v2, OmniPath ligrecextra; SLURP signalling; secreted signaling; KEGG: hsa04080; PMID 29192197
3. Acetylcholine: listed by MEBOCOST, MetaLinksDB; metabolite receptor; metabolite activation
4. Ach (made or released through CHAT+SLC18A3): listed by NeuronChatDB; Neurotransmitter

Receptor: CHRNB2
Protein name: Neuronal acetylcholine receptor subunit beta-2